Organism: Homo sapiens
Source: UniProt location, location

Members (62):
ABHD17A, ABHD17B, ABHD17C, ABR, ADGRB1, ANKS1B, ARC, ARHGAP32, ARHGAP44, BCR, CAMK2A, CNIH2, CPEB4, CRIPT, CTTN, CTTNBP2, DIP2A, DLG4, DOCK10, DRD1, FARP1, FMR1, FRMPD4, FXR1, GPM6A, GRIA1, GRIN2A, HAP1, HOMER1, IGF2BP1, KCND2, KIF3B, LZTS1, LZTS3, MAP1B, NGFR, NOS1, NR1D1, OPHN1, PALM, PALMD, PDLIM4, PPFIA2, PPP1R9B, PPP3CA, PRRT2, PTCHD1, PTEN, RGS14, RPH3A
SEPTIN11, SHANK2, SHANK3, SLC8A2, SLC8A3, SORCS2, SRGAP2, STRN, SYNDIG1, SYNPO, TANC2, TENM2

Category: Dendritic spine